Relations of Homo sapiens PLA2G15 in HumanCyc, through Pathway Commons
Pathway Commons derived these pairs by rule from the database's reactions. Any PMIDs belong to those reactions, and may not test the pair.

PLA2G15 catalyses a step that follows the step catalysed by LCAT; OC90; PLA2G10; PLA2G12A; PLA2G1B [PMID 6352085]; PLA2G2A; PLA2G2D; PLA2G2E; PLA2G2F; PLA2G3; PLA2G4A [PMID 2002059]; PLA2G4B; PLA2G4C; PLA2G4D; PLA2G4E; PLA2G4F; PLA2G5; PLA2G6; PLAAT3 [PMID 22825852]; PLB1; PNPLA8.
PLA2G15 controls consumption of 1-O-acyl-sn-glycero-3-phosphocholine(1+).
PLA2G15 controls production of carboxylic acid anion; choline alfoscerate [PMID 9525960, 10092508, 11790796].